A compound

[Properties]
- Formula: C6H12O6
- Exact mass: 180.0634
- Mol weight: 180.16

[Pathways]
- ABC transporters (map02010)

[Classification]
- Nucleotide sugars [br08020.html] > Monosaccharides vs nucleotides

Name of this compound: D-Galactofuranose
KEGG compound C21066

[Comment]
- D-Galactopyranose

[Cross-references]
- PubChem: 295369328
- ChEBI: 143624
- PDB-CCD: GZL[PDBj]
